Curated chemical-gene interactions, Comparative Toxicogenomics Database
Organism: Carassius auratus

The compound results in increased expression of protein:
- BAX, CASP3 (PMID 24594009)

The compound results in decreased expression of protein:
- BCL2 (PMID 24594009)

The compound results in decreased activity of protein:
- CAT (PMID 24594009)

Interactions in context:
- Quercetin inhibits the reaction [the compound results in increased expression of BAX protein] (PMID 24594009)
- Quercetin inhibits the reaction [the compound results in decreased expression of BCL2 protein] (PMID 24594009)
- Quercetin inhibits the reaction [the compound results in increased expression of CASP3 protein] (PMID 24594009)
- Quercetin inhibits the reaction [the compound results in decreased activity of CAT protein] (PMID 24594009)

Effects on cell and tissue processes:
- the compound results in increased apoptotic process, in Lymphocytes, Cells, Cultured (PMID 24594009)
- Quercetin inhibits the reaction [the compound results in increased apoptotic process], in Lymphocytes, Cells, Cultured (PMID 24594009)
- the compound results in decreased glutathione biosynthetic process, in Lymphocytes, Cells, Cultured (PMID 24594009)
- Quercetin inhibits the reaction [the compound results in decreased glutathione biosynthetic process], in Lymphocytes, Cells, Cultured (PMID 24594009)
- the compound results in increased lipid catabolic process, in Lymphocytes, Cells, Cultured (PMID 24594009)
- the compound results in increased reactive oxygen species biosynthetic process, in Lymphocytes, Cells, Cultured (PMID 24594009)
- Quercetin inhibits the reaction [the compound results in increased reactive oxygen species biosynthetic process], in Lymphocytes, Cells, Cultured (PMID 24594009)
- the compound affects regulation of mitochondrial membrane potential, in Lymphocytes, Cells, Cultured (PMID 24594009)
- Quercetin inhibits the reaction [the compound affects regulation of mitochondrial membrane potential], in Lymphocytes, Cells, Cultured (PMID 24594009)
- the compound results in decreased superoxide dismutase activity, in Lymphocytes, Cells, Cultured (PMID 24594009)

Compound: cyanoginosin LR (MeSH C057862)
